Pathway figure: Signaling pathways regulating IL-10 expression in macrophages and DCs
Paper: Mechanisms of Interleukin-10-Mediated Immunosuppression in Viral Infections. Zijing Guo, et al. Pathogens. 2025 Oct;14(10). PMC12567269, F3
Candidate Homo sapiens genes, from OCR of the figure and alias matching: BTK, TLR4, TLR2, MYD88, TLR9, SYK, STAT3, MTOR, STAT1

Caption: Signaling pathways regulating IL-10 expression in macrophages and DCs. In macrophages and mDCs, the expression of IL-10 is primarily mediated by TLRs, particularly TLR2, TLR4, and TLR9. Upon TLR engagement, signaling cascades are activated via MYD88, which triggers downstream MAPK and NF-κB pathways. MAPKs, including ERK1/2 and p38, regulate IL-10 expression through transcription factors, such as CREB, MSK1/2, and c-Fos. The PI3K/Akt pathway also modulates IL-10 expression. Metabolic reprogramming towards glycolysis influences IL-10 production in response to LPS stimulation. TIM-3 can enhance IL-10 expression in DCs via the TIM-3-BTK-STAT3 signaling axis
